Candidate Homo sapiens genes, from OCR of the figure and alias matching: CD14, TLR2, TLR1, RAC1

Caption: Certain bacteria (P. gingivalis, M. tuberculosi, B. anthracis) bind CD14 and induce TLR2-dependent inside-out signaling, mediated by Rac-1, phosphatidylinositol-3 kinase (PI3K), and cytohesin-1 (Cyt-1), leading to activation of the ligand-binding capacity of CR3. The interaction of activated CR3 with bacteria leads to a relatively safe internalization and persistence of the bacteria within the cells (reviewed by ). On the basis of age-related alterations in the CD14/TLR2/CR3 pathway (), the exploitability of CR3 by periodontal pathogens like P. gingivalis could be enhanced in advanced age, contributing to increased susceptibility to periodontal disease.
Paper: Too Old to Fight? Aging and its Toll on Innate Immunity. George Hajishengallis. Mol Oral Microbiol. ;25(1):25-37. PMC2839454, Figure 2
Pathway figure: Too Old to Fight? Aging and its Toll on Innate Immunity
